Curated chemical-gene interactions, Comparative Toxicogenomics Database
Organism: organism not stated

Interactions in context:
- the compound binds to and results in decreased activity of TACR3 protein (PMID 15190231, 17004936, 9308027)

Compound: SR 142801 (MeSH C091554)
